A drug

Properties:
* Formula: C23H27ClN2O2. 2HCl
* Exact mass: 470.1295
* Mol weight: 471.8476

Efficacy:
* Antipsychotic

The drug described above: Pinoxepin hydrochloride (USAN)
KEGG drug D02678

Cross-references:
* CAS: 14008-46-9
* PubChem: 17396847
* LigandBox: D02678
